Text mining of the figure suggests these Homo sapiens genes: SHH, NOG, FGFR3, FGFR1, FGFR2, ZNRF3, LRP6, LRP5, RSPO2, LGR4, LGR5, WNT1, FZD3, DKK3, SMO, PTCH2, PTCH1, CTNNB1, GLI2, ETV4, DUSP6, GLI1, BDNF, LMX1A, PITX3, PBX1, GLI3

Caption: Signaling pathways in mDA neuron development. Schematic and simplified depiction of the main signaling pathways implicated in the generation and maintenance of mDA neurons in the mammalian embryo, SHH, BMP, WNT/β-catenin, and FGF (from left to right), and their proven or yet unknown gene targets in the cell nucleus. Arrows indicate activation, crossbars indicate inhibition of the corresponding pathway or target molecule/gene. Stippled curved lines indicate endocytosis of the corresponding ligand-receptor/co-receptor complex. Question marks denote a still unclear target gene or mechanism in the corresponding pathway during mDA neuron development. See text for details and abbreviations.
Paper: Crosstalk of Intercellular Signaling Pathways in the Generation of Midbrain Dopaminergic Neurons In Vivo and from Stem Cells. Claude Brodski, et al. J Dev Biol. 2019 Mar;7(1):3. PMC6473842, F2
Pathway figure: Signaling pathways in mDA neuron development
